Artesunate directly targets glucosylceramidase to suppress hepatocellular carcinoma proliferation and trigger apoptosis
Artesunate directly targets glucosylceramidase to suppress hepatocellular carcinoma proliferation and trigger apoptosis. Xia Mao, et al. Genes Dis. 2026 Sep;13(5). PMC13265689, F9

Mechanism diagram depicting that GBA-Ceramide-CTSD-BID-BAX signaling may be the key putative target pathway of artesunate in halting the progression of HCC, and Y313, E340, and N396 may serve as important binding sites of GBA protein with artesunate (By Figdraw)

Text mining of the figure suggests these Homo sapiens genes: BID, BAX, APAF1
